EC 3.6.1.66: XTP/dITP diphosphatase

Reaction catalysed:
- XTP + H2O = XMP + diphosphate + H(+)
- dITP + H2O = dIMP + diphosphate + H(+)
- ITP + H2O = IMP + diphosphate + H(+)
Other names: hypoxanthine/xanthine dNTP pyrophosphatase
Comments:
- The enzymes from the bacterium Escherichia coli and the archaea Methanococcus jannaschii and Archaeoglobus fulgidus are highly specific for XTP, dITP and ITP.
Class: Hydrolases (EC 3.-.-.-) > Acting on acid anhydrides (EC 3.6.-.-) > In phosphorus-containing anhydrides (EC 3.6.1.-)
Rhea reactions: dITP + H2O = dIMP + diphosphate + H(+) (RHEA:28342); XTP + H2O = XMP + diphosphate + H(+) (RHEA:28610); ITP + H2O = IMP + diphosphate + H(+) (RHEA:29399)
Cofactors recorded on its proteins: Mg(2+) (316), Mn(2+) (61), Ni(2+) (1)

Swiss-Prot proteins (316 in 315 organisms):
- Acholeplasma laidlawii (strain PG-8A): ACL_0869 (A9NGK2)
- Acidobacterium capsulatum (strain ATCC 51196 / DSM 11244 / BCRC 80197 / JCM 7670 / NBRC 15755 / NCIMB 13165 / 161): ACP_0104 (C1F8I0)
- Acidovorax ebreus (strain TPSY) (Diaphorobacter sp. (strain TPSY)): Dtpsy_0857 (B9MEJ9)
- Acidovorax sp. (strain JS42): Ajs_0922 (A1W4I7)
- Acinetobacter baumannii (strain AB0057): AB57_0572 (B7I4X1)
- Acinetobacter baumannii (strain AB307-0294): ABBFA_003065 (B7H0A1)
- Acinetobacter baumannii (strain ACICU): ACICU_00479 (B2I3B3)
- Acinetobacter baumannii (strain ATCC 17978 / DSM 105126 / CIP 53.77 / LMG 1025 / NCDC KC755 / 5377): A1S_0468 (A3M1X9)
- Acinetobacter baylyi (strain ATCC 33305 / BD413 / ADP1): ACIAD0526 (Q6FEQ6)
- Aedes aegypti (Yellowfever mosquito) (Culex aegypti): AAEL008605 (Q16YB3)
- Agrobacterium fabrum (strain C58 / ATCC 33970) (Agrobacterium tumefaciens (strain C58)): Atu0326 (Q8UIG9)
- Ajellomyces capsulatus (strain G186AR / H82 / ATCC MYA-2454 / RMSCC 2432) (Darling's disease fungus) (Histoplasma capsulatum): HCBG_02177 (C0NE84)
- Albidiferax ferrireducens (strain ATCC BAA-621 / DSM 15236 / T118) (Rhodoferax ferrireducens): Rfer_1630 (Q21XZ3)
- Aliarcobacter butzleri (strain RM4018) (Arcobacter butzleri): Abu_0586 (A8ESC9)
- Anaeromyxobacter dehalogenans (strain 2CP-C): Adeh_3360 (Q2IEX2)
- Anaeromyxobacter sp. (strain Fw109-5): Anae109_3424 (A7HFW2)
- Anopheles gambiae (African malaria mosquito): AGAP008374 (Q7Q4F5)
- Aquifex aeolicus (strain VF5): aq_202 (O66580)
- Arabidopsis thaliana (Mouse-ear cress): At4g13720 (Q8L968)
- Archaeoglobus fulgidus (strain ATCC 49558 / DSM 4304 / JCM 9628 / NBRC 100126 / VC-16): AF_2237 (O28046)
- Aromatoleum aromaticum (strain DSM 19018 / LMG 30748 / EbN1) (Azoarcus sp. (strain EbN1)): AZOSEA12920 (Q5P5J5)
- Aspergillus fumigatus (strain ATCC MYA-4609 / CBS 101355 / FGSC A1100 / Af293) (Neosartorya fumigata): AFUA_5G05560 (Q4WTN9)
- Aspergillus nidulans (strain FGSC A4 / ATCC 38163 / CBS 112.46 / NRRL 194 / M139) (Emericella nidulans): AN8861 (C8V9B7)
- Aspergillus oryzae (strain ATCC 42149 / RIB 40) (Yellow koji mold): AO090010000228 (Q2TX99)
- Bacillus anthracis: BA_4714 (Q81LB0)
- Bacillus cereus (strain ATCC 10987 / NRS 248): BCE_4585 (Q72ZT2)
- Bacillus cereus (strain ATCC 14579 / DSM 31 / CCUG 7414 / JCM 2152 / NBRC 15305 / NCIMB 9373 / NCTC 2599 / NRRL B-3711): BC_4493 (Q817P4)
- Bacillus cereus (strain ZK / E33L): BCE33L4233 (Q633V5)
- Bacillus licheniformis (strain ATCC 14580 / DSM 13 / JCM 2505 / CCUG 7422 / NBRC 12200 / NCIMB 9375 / NCTC 10341 / NRRL NRS-1264 / Gibson 46): BLi02984 (Q65GG3)
- Bacillus subtilis (strain 168): ysnA (P94558)
- Bacillus thuringiensis subsp. konkukian (strain 97-27): BT9727_4217 (Q6HD43)
- Bacteroides fragilis (strain YCH46): BF4588 (Q64MG2)
- Bacteroides thetaiotaomicron (strain ATCC 29148 / DSM 2079 / JCM 5827 / CCUG 10774 / NCTC 10582 / VPI-5482 / E50): BT_3128 (Q8A327)
- Bartonella henselae (strain ATCC 49882 / DSM 28221 / CCUG 30454 / Houston 1) (Rochalimaea henselae): BH00540 (Q6G565)
- Bartonella quintana (strain Toulouse) (Rochalimaea quintana): BQ00480 (Q6G1E6)
- Batrachochytrium dendrobatidis (strain JAM81 / FGSC 10211) (Frog chytrid fungus): BATDEDRAFT_13412 (F4P9L8)
- Bdellovibrio bacteriovorus (strain ATCC 15356 / DSM 50701 / NCIMB 9529 / HD100): Bd2701 (Q6MJR8)
- Bifidobacterium animalis subsp. lactis (strain AD011): BLA_0275 (B8DVS6)
- Bifidobacterium longum (strain DJO10A): BLD_1030 (B3DTK7)
- Bifidobacterium longum (strain NCC 2705): BL0285 (Q8G7I1)
- Bifidobacterium longum subsp. infantis (strain ATCC 15697 / DSM 20088 / JCM 1222 / NCTC 11817 / S12): Blon_0412 (B7GN27)
- Bordetella bronchiseptica (strain ATCC BAA-588 / NCTC 13252 / RB50) (Alcaligenes bronchisepticus): BB2956 (Q7WI95)
- Bordetella parapertussis (strain 12822 / ATCC BAA-587 / NCTC 13253): BPP2990 (Q7W6C6)
- Bordetella pertussis (strain Tohama I / ATCC BAA-589 / NCTC 13251): BP1593 (Q7VXX8)
- Borrelia duttonii (strain Ly): BDU_248 (B5RL72)
- Borrelia garinii subsp. bavariensis (strain ATCC BAA-2496 / DSM 23469 / PBi) (Borreliella bavariensis): BG0249 (Q662B8)
- Borrelia recurrentis (strain A1): BRE_247 (B5RR63)
- Borreliella afzelii (strain PKo) (Borrelia afzelii): BAPKO_0256 (Q0SNR4)
- Borreliella burgdorferi (strain ATCC 35210 / DSM 4680 / CIP 102532 / B31) (Borrelia burgdorferi): BB_0247 (O51263)
- Borreliella burgdorferi (strain ZS7) (Borrelia burgdorferi): BbuZS7_0252 (B7J1H5)
- Bos taurus (Bovine): ITPA (Q2KIC5)
- Bradyrhizobium diazoefficiens (strain JCM 10833 / BCRC 13528 / IAM 13628 / NBRC 14792 / USDA 110): bll0673 (Q89WK5)
- Bradyrhizobium sp. (strain BTAi1 / ATCC BAA-1182): BBta_0185 (A5E8I8)
- Brucella melitensis biotype 1 (strain ATCC 23456 / CCUG 17765 / NCTC 10094 / 16M): BMEI1772 (P64305)
- Brucella suis biovar 1 (strain 1330): BR0175 (P64306)
- Burkholderia mallei (strain ATCC 23344): BMA2099 (Q62HZ7)
- Burkholderia pseudomallei (strain K96243): BPSL2566 (Q63RV4)
- Caenorhabditis briggsae: hap-1 (A8XZP2)
- Caenorhabditis elegans: hap-1 (Q9GYG4)
- Caldanaerobacter subterraneus subsp. tengcongensis (strain DSM 15242 / JCM 11007 / NBRC 100824 / MB4) (Thermoanaerobacter tengcongensis): TTE0620 (Q8RC29)
- Campylobacter concisus (strain 13826): Ccon26_02910 (A7ZBP3)
- Campylobacter fetus subsp. fetus (strain 82-40): CFF8240_0274 (A0RMP5)
- Campylobacter hominis (strain ATCC BAA-381 / DSM 21671 / CCUG 45161 / LMG 19568 / NCTC 13146 / CH001A): CHAB381_0009 (A7HZE0)
- Campylobacter jejuni (strain RM1221): CJE1566 (Q5HT36)
- Campylobacter jejuni subsp. doylei (strain ATCC BAA-1458 / RM4099 / 269.97): JJD26997_0276 (A7H1W5)
- Campylobacter jejuni subsp. jejuni serotype O:2 (strain ATCC 700819 / NCTC 11168): Cj1374c (Q9PMS6)
- Campylobacter jejuni subsp. jejuni serotype O:23/36 (strain 81-176): CJJ81176_1377 (A1W0Z2)
- Campylobacter jejuni subsp. jejuni serotype O:6 (strain 81116 / NCTC 11828): C8J_1293 (A8FN54)
- Candida albicans (strain SC5314 / ATCC MYA-2876) (Yeast): HAM1 (Q59N80)
- Candida albicans (strain WO-1) (Yeast): HAM1 (C4YRQ5)
- Candida glabrata (strain ATCC 2001 / BCRC 20586 / JCM 3761 / NBRC 0622 / NRRL Y-65 / CBS 138) (Yeast) (Nakaseomyces glabratus): HAM1 (Q6FUV2)
- Caulobacter vibrioides (strain ATCC 19089 / CIP 103742 / CB 15) (Caulobacter crescentus): CC_0146 (Q9ABS4)
- Chaetomium globosum (strain ATCC 6205 / CBS 148.51 / DSM 1962 / NBRC 6347 / NRRL 1970) (Soil fungus): CHGG_07793 (Q2GW61)
- Chlamydia abortus (strain DSM 27085 / S26/3) (Chlamydophila abortus): CAB952 (Q5L4Q6)
- Chlamydia caviae (strain ATCC VR-813 / DSM 19441 / 03DC25 / GPIC) (Chlamydophila caviae): CCA_00982 (Q821F9)
- Chlamydia felis (strain Fe/C-56) (Chlamydophila felis): CF0031 (Q256I5)
- Chlamydia muridarum (strain MoPn / Nigg): TC_0895 (Q9PJD4)
- Chlamydia pneumoniae (Chlamydophila pneumoniae): CPn_0775 (Q9Z7D1)
- Chlamydia trachomatis serovar A (strain ATCC VR-571B / DSM 19440 / HAR-13): CTA_0658 (Q3KL90)
- Chlamydia trachomatis serovar D (strain ATCC VR-885 / DSM 19411 / UW-3/Cx): CT_606 (O84611)
- Chlamydia trachomatis serovar L2 (strain ATCC VR-902B / DSM 19102 / 434/Bu): CTL0869 (B0B8I0)
- Chlamydia trachomatis serovar L2b (strain UCH-1/proctitis): CTLon_0863 (B0BA59)
- Chlorobaculum tepidum (strain ATCC 49652 / DSM 12025 / NBRC 103806 / TLS) (Chlorobium tepidum): CT0330 (Q8KFJ6)
- Christiangramia forsetii (strain DSM 17595 / CGMCC 1.15422 / KT0803) (Gramella forsetii): GFO_1100 (A0M0C9)
- Chromobacterium violaceum (strain ATCC 12472 / DSM 30191 / JCM 1249 / CCUG 213 / NBRC 12614 / NCIMB 9131 / NCTC 9757 / MK): CV_0926 (Q7NZJ6)
- Ciona intestinalis (Transparent sea squirt) (Ascidia intestinalis): F6Y089
- Clostridium acetobutylicum (strain ATCC 824 / DSM 792 / JCM 1419 / IAM 19013 / LMG 5710 / NBRC 13948 / NRRL B-527 / VKM B-1787 / 2291 / W): CA_C2665 (Q97FR2)
- Clostridium perfringens (strain 13 / Type A): CPE2253 (Q8XI68)
- Clostridium tetani (strain Massachusetts / E88): CTC_02388 (Q891I4)
- Colletotrichum graminicola (strain M1.001 / M2 / FGSC 10212) (Maize anthracnose fungus) (Glomerella graminicola): GLRG_03307 (E3QBC5)
- Coprinopsis cinerea (strain Okayama-7 / 130 / ATCC MYA-4618 / FGSC 9003) (Inky cap fungus) (Hormographiella aspergillata): CC1G_08181 (A8NZ80)
- Corynebacterium diphtheriae (strain ATCC 700971 / NCTC 13129 / Biotype gravis): DIP1850 (Q6NFN7)
- Corynebacterium efficiens (strain DSM 44549 / YS-314 / AJ 12310 / JCM 11189 / NBRC 100395): CE2400 (Q8FMU9)
- Corynebacterium glutamicum (strain ATCC 13032 / DSM 20300 / JCM 1318 / BCRC 11384 / CCUG 27702 / LMG 3730 / NBRC 12168 / NCIMB 10025 / NRRL B-2784 / 534): Cgl2500 (Q8NMR5)
- Corynebacterium glutamicum (strain R): cgR_2413 (A4QGQ5)
- Corynebacterium jeikeium (strain K411): jk0499 (Q4JX01)
- Corynebacterium urealyticum (strain ATCC 43042 / DSM 7109): cu1465 (B1VGW8)
- Coxiella burnetii (strain RSA 493 / Nine Mile phase I): CBU_0043 (Q83FA3)
- Cryptococcus deneoformans (strain JEC21 / ATCC MYA-565) (Cryptococcus neoformans var. neoformans serotype D): CNA03000 (Q5KPF3)
- Culex quinquefasciatus (Southern house mosquito) (Culex pungens): CPIJ019949 (B0XL39)
- Cutibacterium acnes (strain DSM 16379 / KPA171202) (Propionibacterium acnes): PPA1673 (Q6A760)
- Danio rerio (Zebrafish) (Brachydanio rerio): itpa (A5WVX0)
- Debaryomyces hansenii (strain ATCC 36239 / CBS 767 / BCRC 21394 / JCM 1990 / NBRC 0083 / IGC 2968) (Yeast) (Torulaspora hansenii): HAM1 (Q6BIT7)
- Deinococcus deserti (strain DSM 17065 / CIP 109153 / LMG 22923 / VCD115): Deide_19360 (C1CXX6)
- Deinococcus geothermalis (strain DSM 11300 / CIP 105573 / AG-3a): Dgeo_2209 (Q1IW81)
- Deinococcus radiodurans (strain ATCC 13939 / DSM 20539 / JCM 16871 / CCUG 27074 / LMG 4051 / NBRC 15346 / NCIMB 9279 / VKM B-1422 / R1): DR_0179 (Q9RXX6)
- Delftia acidovorans (strain DSM 14801 / SPH-1): Daci_2032 (A9BTA7)
- Desulforamulus reducens (strain ATCC BAA-1160 / DSM 100696 / MI-1) (Desulfotomaculum reducens): Dred_2683 (A4J7Y6)
- Desulfotalea psychrophila (strain LSv54 / DSM 12343): DP0707 (Q6AQD7)
- Dictyoglomus thermophilum (strain ATCC 35947 / DSM 3960 / H-6-12): DICTH_1222 (B5YEU3)
- Dictyostelium discoideum (Social amoeba): itpa (Q54LQ6)
- Drosophila melanogaster (Fruit fly): CG8891 (Q9VMW7)
- Elusimicrobium minutum (strain Pei191): Emin_1305 (B2KEA9)
- Encephalitozoon cuniculi (strain GB-M1) (Microsporidian parasite): ECU04_1180 (Q8SS24)
- Encephalitozoon intestinalis (strain ATCC 50506) (Microsporidian parasite) (Septata intestinalis): Eint_041160 (E0S6S0)
- Eremothecium gossypii (strain ATCC 10895 / CBS 109.51 / FGSC 9923 / NRRL Y-1056) (Yeast) (Ashbya gossypii): HAM1 (Q752Z9)
- Erwinia tasmaniensis (strain DSM 17950 / CFBP 7177 / CIP 109463 / NCPPB 4357 / Et1/99): ETA_28410 (B2VEZ3)
- Escherichia coli (strain K12): rdgB (P52061)
- Escherichia coli O157:H7: rdgB (Q8XCU5)
- Escherichia coli O6:H1 (strain CFT073 / ATCC 700928 / UPEC): rdgB (Q8FE27)
- Exiguobacterium artemiae (strain DSM 17290 / CCUG 55495 / CIP 109462 / JCM 13490 / 255-15) (Exiguobacterium sibiricum): Exig_2151 (B1YJW5)
- Exiguobacterium sp. (strain ATCC BAA-1283 / AT1b): EAT1b_2634 (C4L4I7)
- Flavobacterium johnsoniae (strain ATCC 17061 / DSM 2064 / JCM 8514 / BCRC 14874 / CCUG 350202 / NBRC 14942 / NCIMB 11054 / UW101) (Cytophaga johnsonae): Fjoh_2403 (A5FH89)
- Flavobacterium psychrophilum (strain ATCC 49511 / DSM 21280 / CIP 103535 / JIP02/86): FP1819 (A6H0L2)
- Francisella tularensis subsp. tularensis (strain SCHU S4 / Schu 4): FTT_1560 (Q5NEQ9)
- Frankia alni (strain DSM 45986 / CECT 9034 / ACN14a): FRAAL1502 (Q0RQL6)
- Fusarium vanettenii (strain ATCC MYA-4622 / CBS 123669 / FGSC 9596 / NRRL 45880 / 77-13-4) (Fusarium solani subsp. pisi): NECHADRAFT_105230 (C7YTE3)
- Gallus gallus (Chicken): ITPA (F1NLH9)
- Geobacillus kaustophilus (strain HTA426): GK2665 (Q5KWI6)
- Geobacter sulfurreducens (strain ATCC 51573 / DSM 12127 / PCA): GSU1794 (Q74C80)
- Giardia intestinalis (strain ATCC 50803 / WB clone C6) (Giardia lamblia): GL50803_7511 (A8BKZ6)
- Gloeobacter violaceus (strain ATCC 29082 / PCC 7421): glr0532 (Q7NN81)
- Gluconobacter oxydans (strain 621H) (Gluconobacter suboxydans): GOX1281 (Q5FRF4)
- Haemophilus ducreyi (strain 35000HP / ATCC 700724): HD_1348 (Q7VLS3)
- Haemophilus influenzae (strain ATCC 51907 / DSM 11121 / KW20 / Rd): HI_0260 (P44598)
- Halalkalibacterium halodurans (strain ATCC BAA-125 / DSM 18197 / FERM 7344 / JCM 9153 / C-125) (Bacillus halodurans): BH3067 (Q9K8D9)
- Halorhodospira halophila (strain DSM 244 / SL1) (Ectothiorhodospira halophila (strain DSM 244 / SL1)): Hhal_0972 (A1WVN6)
- Helicobacter hepaticus (strain ATCC 51449 / 3B1): HH_1835 (Q7VF43)
- Homo sapiens (Human): ITPA (Q9BY32)
- Hydrogenobaculum sp. (strain Y04AAS1): HY04AAS1_0843 (B4U8R9)
- Hyperthermus butylicus (strain DSM 5456 / JCM 9403 / PLM1-5): Hbut_0432 (A2BJY7)
- Idiomarina loihiensis (strain ATCC BAA-735 / DSM 15497 / L2-TR): IL1979 (Q5QY51)
- Ignicoccus hospitalis (strain KIN4/I / DSM 18386 / JCM 14125): Igni_0179 (A8A8W1)
- Kluyveromyces lactis (strain ATCC 8585 / CBS 2359 / DSM 70799 / NBRC 1267 / NRRL Y-1140 / WM37) (Yeast) (Candida sphaerica): HAM1 (Q6CV82)
- Korarchaeum cryptofilum (strain OPF8): Kcr_1420 (B1L6T7)
- Lactiplantibacillus plantarum (strain ATCC BAA-793 / NCIMB 8826 / WCFS1) (Lactobacillus plantarum): lp_2267 (Q88V20)
- Lactobacillus acidophilus (strain ATCC 700396 / NCK56 / N2 / NCFM): LBA0426 (Q5FLV7)
- Lactobacillus johnsonii (strain CNCM I-12250 / La1 / NCC 533): LJ_0483 (Q74KU4)
- Lactococcus lactis subsp. lactis (strain IL1403) (Streptococcus lactis): ynbD (Q9CG29)
- Legionella pneumophila (strain Lens): lpl2404 (Q5WTW9)
- Legionella pneumophila (strain Paris): lpp2548 (Q5X245)
- Legionella pneumophila subsp. pneumophila (strain Philadelphia 1 / ATCC 33152 / DSM 7513): lpg2484 (Q5ZSN3)
- Leifsonia xyli subsp. xyli (strain CTCB07): Lxx13570 (Q6AEL0)
- Leishmania major: LMJF_36_4630 (Q4Q0V1)
- Leptospira biflexa serovar Patoc (strain Patoc 1 / Ames): LBF_2585 (B0SE38)
- Leptospira interrogans serogroup Icterohaemorrhagiae serovar Lai (strain 56601): LA_3666 (Q8F031)
- Leptospira interrogans serogroup Icterohaemorrhagiae serovar copenhageni (strain Fiocruz L1-130): LIC_10549 (Q72UV8)
- Leptothrix cholodnii (strain ATCC 51168 / LMG 8142 / SP-6) (Leptothrix discophora (strain SP-6)): Lcho_0704 (B1Y0J8)
- Leuconostoc mesenteroides subsp. mesenteroides (strain ATCC 8293 / DSM 20343 / BCRC 11652 / CCM 1803 / JCM 6124 / NCDO 523 / NBRC 100496 / NCIMB 8023 / NCTC 12954 / NRRL B-1118 / 37Y): LEUM_0610 (Q03YJ8)
- Listeria innocua serovar 6a (strain ATCC BAA-680 / CLIP 11262): lin1202 (Q92CH0)
- Listeria monocytogenes serotype 4b (strain F2365): LMOf2365_1248 (Q720J0)
- Listeria monocytogenes serovar 1/2a (strain ATCC BAA-679 / EGD-e): lmo1239 (Q8Y7N5)
- Malacoplasma penetrans (strain HF-2) (Mycoplasma penetrans): MYPE5240 (Q8EVN6)
- Mannheimia succiniciproducens (strain KCTC 0769BP / MBEL55E): MS1747 (Q65RQ6)
- Mesorhizobium japonicum (strain LMG 29417 / CECT 9101 / MAFF 303099) (Mesorhizobium loti (strain MAFF 303099)): mlr4626 (Q98DN4)
- Methanocaldococcus jannaschii (strain ATCC 43067 / DSM 2661 / JAL-1 / JCM 10045 / NBRC 100440) (Methanococcus jannaschii): MJ0226 (Q57679)
- Methanopyrus kandleri (strain AV19 / DSM 6324 / JCM 9639 / NBRC 100938): MK1594 (Q8TV07)
- Methanosarcina acetivorans (strain ATCC 35395 / DSM 2834 / JCM 12185 / C2A): MA_3706 (Q8TJS1)
- Methanosarcina mazei (strain ATCC BAA-159 / DSM 3647 / Goe1 / Go1 / JCM 11833 / OCM 88) (Methanosarcina frisia): MM_0603 (Q8PZ91)
- Methanothermobacter marburgensis (strain ATCC BAA-927 / DSM 2133 / JCM 14651 / NBRC 100331 / OCM 82 / Marburg) (Methanobacterium thermoautotrophicum): MTBMA_c00120 (D9PYS9)
- Methylacidiphilum infernorum (isolate V4) (Methylokorus infernorum (strain V4)): Minf_1117 (B3DV19)
- Methylibium petroleiphilum (strain ATCC BAA-1232 / LMG 22953 / PM1): Mpe_A2704 (A2SJB9)
- Methylococcus capsulatus (strain ATCC 33009 / NCIMB 11132 / Bath): MCA3023 (Q602P0)
- Micromonas commoda (Picoplanktonic green alga): MICPUN_61716 (C1FI13)
- Monosiga brevicollis (Choanoflagellate): 13033 (A9VE54)
- Mus musculus (Mouse): Itpa (Q9D892)
- Mycobacterium bovis (strain ATCC BAA-935 / AF2122/97): BQ2027_MB1376 (P64308)
- Mycobacterium leprae (strain TN): ML1175 (P52063)
- Mycobacterium tuberculosis (strain ATCC 25618 / H37Rv): Rv1341 (P9WMR7)
- Mycobacterium tuberculosis (strain CDC 1551 / Oshkosh): MT1382 (P9WMR6)
- Mycobacteroides abscessus (strain ATCC 19977 / DSM 44196 / CCUG 20993 / CIP 104536 / JCM 13569 / NCTC 13031 / TMC 1543 / L948) (Mycobacterium abscessus): MAB_1485 (B1MLZ4)
- Mycolicibacterium paratuberculosis (strain ATCC BAA-968 / K-10) (Mycobacterium paratuberculosis): MAP_2420c (Q73X89)
- Mycoplasma mycoides subsp. mycoides SC (strain CCUG 32753 / NCTC 10114 / PG1): MSC_0616 (Q6MT00)
- Mycosarcoma maydis (Corn smut fungus) (Ustilago maydis): UMAG_02007 (Q4PD06)
- Natranaerobius thermophilus (strain ATCC BAA-1301 / DSM 18059 / JW/NM-WN-LF): Nther_1950 (B2A6I7)
- Nautilia profundicola (strain ATCC BAA-1463 / DSM 18972 / AmH): NAMH_1434 (B9L638)
- Neisseria meningitidis serogroup A / serotype 4A (strain DSM 15465 / Z2491): NMA0849 (Q9JVG5)
- Neisseria meningitidis serogroup B (strain ATCC BAA-335 / MC58): NMB0639 (Q9K0G6)
- Nematostella vectensis (Starlet sea anemone): v1g163483 (A7RWC9)
- Neurospora crassa (strain ATCC 24698 / 74-OR23-1A / CBS 708.71 / DSM 1257 / FGSC 987): B20D17.150 (Q1K4R6)
- Nitratidesulfovibrio vulgaris (strain ATCC 29579 / DSM 644 / CCUG 34227 / NCIMB 8303 / VKM B-1760 / Hildenborough) (Desulfovibrio vulgaris): DVU_3154 (Q726F4)
- Nitratiruptor sp. (strain SB155-2): NIS_1630 (A6Q5H7)
- Nitrosomonas europaea (strain ATCC 19718 / CIP 103999 / KCTC 2705 / NBRC 14298): NE0277 (Q82XJ3)
- Nocardia farcinica (strain IFM 10152): NFA_10960 (Q5Z0V0)
- Nostoc sp. (strain PCC 7120 / SAG 25.82 / UTEX 2576): all5088 (Q8YM52)
- Oceanobacillus iheyensis (strain DSM 14371 / CIP 107618 / JCM 11309 / KCTC 3954 / HTE831): OB2105 (Q8EPJ6)
- Opitutus terrae (strain DSM 11246 / JCM 15787 / PB90-1): Oter_3653 (B1ZXD5)
- Oryza sativa subsp. indica (Rice): OsI_33887 (B8BH95)
- Oryza sativa subsp. japonica (Rice): Os10g0457500 (Q7XDP2)
- Parabacteroides distasonis (strain ATCC 8503 / DSM 20701 / CIP 104284 / JCM 5825 / NCTC 11152): BDI_3010 (A6LGA4)
- Paracidovorax citrulli (strain AAC00-1) (Acidovorax citrulli): Aave_3578 (A1TT41)
- Parastagonospora nodorum (strain SN15 / ATCC MYA-4574 / FGSC 10173) (Glume blotch fungus) (Phaeosphaeria nodorum): SNOG_09421 (Q0UFP3)
- Parasynechococcus marenigrum (strain WH8102): SYNW0234 (Q7U9M0)
- Pasteurella multocida (strain Pm70): PM1666 (Q9CKF5)
- Pectobacterium atrosepticum (strain SCRI 1043 / ATCC BAA-672) (Erwinia carotovora subsp. atroseptica): ECA3631 (Q6D117)
- Pediculus humanus subsp. corporis (Body louse): Phum_PHUM462900 (E0VVF6)
- Photobacterium profundum (strain SS9): PBPRA3148 (Q6LML4)
- Photorhabdus laumondii subsp. laumondii (strain DSM 15139 / CIP 105565 / TT01) (Photorhabdus luminescens subsp. laumondii): plu1177 (Q7N7H2)
- Phytophthora infestans (strain T30-4) (Potato late blight agent): PITG_03601 (D0MY11)
- Picrophilus torridus (strain ATCC 700027 / DSM 9790 / JCM 10055 / NBRC 100828 / KAW 2/3): PTO0588 (Q6L1H9)
- Plasmodium falciparum (isolate 3D7): MAL7P1.110 (Q8IBP3)
- Podospora anserina (strain S / ATCC MYA-4624 / DSM 980 / FGSC 10383) (Pleurage anserina): Pa_2_5430 (B2B5Q3)
- Polaromonas naphthalenivorans (strain CJ2): Pnap_0815 (A1VKF6)
- Porphyromonas gingivalis (strain ATCC BAA-308 / W83): PG_1603 (Q7MUC6)
- Prochlorococcus marinus (strain MIT 9313): PMT_1872 (Q7V4S3)
- Prochlorococcus marinus (strain NATL1A): NATL1_03591 (A2C0B3)
- Prochlorococcus marinus (strain NATL2A): PMN2A_1645 (Q46H95)
- Prochlorococcus marinus (strain SARG / CCMP1375 / SS120): Pro_0311 (Q7VDQ7)
- Prochlorococcus marinus subsp. pastoris (strain CCMP1986 / NIES-2087 / MED4): PMM0279 (Q7V316)
- Protochlamydia amoebophila (strain UWE25): pc0085 (Q6MF40)
- Pseudomonas aeruginosa (strain ATCC 15692 / DSM 22644 / CIP 104116 / JCM 14847 / LMG 12228 / 1C / PRS 101 / PAO1): PA0387 (Q9I6A8)
- Pseudomonas putida (strain ATCC 47054 / DSM 6125 / CFBP 8728 / NCIMB 11950 / KT2440): PP_5100 (Q88CT0)
- Pseudomonas syringae pv. tomato (strain ATCC BAA-871 / DC3000): PSPTO_5051 (Q87V88)
- Puccinia graminis f. sp. tritici (strain CRL 75-36-700-3 / race SCCL) (Black stem rust fungus): PGTG_06893 (E3KAB5)
- Pyricularia oryzae (strain 70-15 / ATCC MYA-4617 / FGSC 8958) (Rice blast fungus) (Magnaporthe oryzae): MGG_06911 (A4R1J6)
- Pyrobaculum aerophilum (strain ATCC 51768 / DSM 7523 / JCM 9630 / CIP 104966 / NBRC 100827 / IM2): PAE2365 (Q8ZVB5)
- Pyrococcus furiosus (strain ATCC 43587 / DSM 3638 / JCM 8422 / Vc1): PF0249 (Q8U446)
- Pyrococcus horikoshii (strain ATCC 700860 / DSM 12428 / JCM 9974 / NBRC 100139 / OT-3): PH1917 (O59580)
- Ralstonia nicotianae (strain ATCC BAA-1114 / GMI1000) (Ralstonia solanacearum): RSc2160 (Q8XXF4)
- Rattus norvegicus (Rat): Itpa (D3ZW55)
- Rhizobium meliloti (strain 1021) (Ensifer meliloti) (Sinorhizobium meliloti): R00374 (Q92SK4)
- Rhodopirellula baltica (strain DSM 10527 / NCIMB 13988 / SH1): RB5134 (Q7UGM3)
- Rhodopseudomonas palustris (strain ATCC BAA-98 / CGA009): RPA0328 (Q6NCY9)
- Rhodospirillum centenum (strain ATCC 51521 / SW): RC1_2961 (B6IVK5)
- Rhodospirillum rubrum (strain ATCC 11170 / ATH 1.1.1 / DSM 467 / LMG 4362 / NCIMB 8255 / S1): Rru_A3640 (Q2RN61)
- Ruegeria pomeroyi (strain ATCC 700808 / DSM 15171 / DSS-3) (Silicibacter pomeroyi): SPO0007 (Q5LWF7)
- Saccharolobus solfataricus (strain ATCC 35092 / DSM 1617 / JCM 11322 / P2) (Sulfolobus solfataricus): SSO0432 (Q97ZZ0)
- Saccharomyces cerevisiae (strain ATCC 204508 / S288c) (Baker's yeast): HAM1 (P47119)
- Salmonella paratyphi A (strain ATCC 9150 / SARB42): rdgB (Q5PMK9)
- Salmonella typhi: rdgB (Q8Z3U6)
- Salmonella typhimurium (strain LT2 / SGSC1412 / ATCC 700720): rdgB (Q8ZM45)
- Scheffersomyces stipitis (strain ATCC 58785 / CBS 6054 / NBRC 10063 / NRRL Y-11545) (Yeast) (Pichia stipitis): HAM1 (A3LVK6)
- Schizosaccharomyces pombe (strain 972 / ATCC 24843) (Fission yeast): SPCC830.10 (Q9UU89)
- Shewanella oneidensis (strain ATCC 700550 / JCM 31522 / CIP 106686 / LMG 19005 / NCIMB 14063 / MR-1): SO_3358 (Q8EBY7)
- Shigella flexneri: rdgB (Q83JS0)
- Shouchella clausii (strain KSM-K16) (Alkalihalobacillus clausii): ABC2651 (Q5WEM4)
- Sorghum bicolor (Sorghum) (Sorghum vulgare): Sb01g020160 (C5WZH0)
- Staphylococcus aureus (strain COL): SACOL1162 (Q5HGT2)
- Staphylococcus aureus (strain MRSA252): SAR1124 (Q6GHT4)
- Staphylococcus aureus (strain MSSA476): SAS1085 (Q6GA63)
- Staphylococcus aureus (strain MW2): MW1034 (P58995)
- Staphylococcus aureus (strain Mu50 / ATCC 700699): SAV1152 (P64309)
- Staphylococcus aureus (strain N315): SA0998 (P99094)
- Staphylococcus epidermidis (strain ATCC 12228 / FDA PCI 1200): SE_0844 (Q8CSY5)
- Staphylococcus epidermidis (strain ATCC 35984 / DSM 28319 / BCRC 17069 / CCUG 31568 / BM 3577 / RP62A): SERP0734 (Q5HQ23)
- Streptococcus agalactiae serotype III (strain NEM316): gbs1648 (Q8E3V8)
- Streptococcus agalactiae serotype V (strain ATCC BAA-611 / 2603 V/R): SAG1599 (Q8DY93)
- Streptococcus mutans serotype c (strain ATCC 700610 / UA159): SMU_1717c (Q8DSQ6)
- Streptococcus pneumoniae (strain ATCC BAA-255 / R6): spr1695 (P64311)
- Streptococcus pneumoniae serotype 4 (strain ATCC BAA-334 / TIGR4): SP_1880 (P64310)
- Streptococcus pyogenes serotype M1: SPy_0362 (Q9A1B6)
- Streptococcus pyogenes serotype M18 (strain MGAS8232): spyM18_0412 (Q8P2D2)
- Streptococcus pyogenes serotype M3 (strain ATCC BAA-595 / MGAS315): SpyM3_0263 (P0DB58)
- Streptococcus pyogenes serotype M3 (strain SSI-1): SPs1596 (P0DB59)
- Streptococcus pyogenes serotype M6 (strain ATCC BAA-946 / MGAS10394): M6_Spy0330 (Q5XDP8)
- Streptococcus thermophilus (strain ATCC BAA-250 / LMG 18311): stu0256 (Q5M626)
- Streptococcus thermophilus (strain CNRZ 1066): str0256 (Q5M1I4)
- Streptomyces avermitilis (strain ATCC 31267 / DSM 46492 / JCM 5070 / NBRC 14893 / NCIMB 12804 / NRRL 8165 / MA-4680): SAV_5172 (Q82D15)
- Streptomyces coelicolor (strain ATCC BAA-471 / A3(2) / M145): SCO2902 (Q9S2H9)
- Sulfurihydrogenibium sp. (strain YO3AOP1): SYO3AOP1_0682 (B2V8P5)
- Sulfurimonas denitrificans (strain ATCC 33889 / DSM 1251) (Thiomicrospira denitrificans (strain ATCC 33889 / DSM 1251)): Suden_0071 (Q30UH9)
- Sulfurovum sp. (strain NBC37-1): SUN_0168 (A6Q6L9)
- Symbiobacterium thermophilum (strain DSM 24528 / JCM 14929 / IAM 14863 / T): STH344 (Q67SL4)
- Synechococcus sp. (strain CC9311): sync_0272 (Q0IDG4)
- Synechocystis sp. (strain ATCC 27184 / PCC 6803 / Kazusa): slr0402 (P74432)
- Syntrophobacter fumaroxidans (strain DSM 10017 / MPOB): Sfum_0691 (A0LG38)
- Syntrophotalea carbinolica (strain DSM 2380 / NBRC 103641 / GraBd1) (Pelobacter carbinolicus): Pcar_2029 (Q3A2Y7)
- Thermoanaerobacter pseudethanolicus (strain ATCC 33223 / 39E) (Clostridium thermohydrosulfuricum): Teth39_1682 (B0KBM4)
- Thermoanaerobacter sp. (strain X514): Teth514_0552 (B0K3T5)
- Thermococcus kodakarensis (strain ATCC BAA-918 / JCM 12380 / KOD1) (Pyrococcus kodakaraensis (strain KOD1)): TK2111 (Q5JEX8)
- Thermodesulfovibrio yellowstonii (strain ATCC 51303 / DSM 11347 / YP87): THEYE_A1837 (B5YHP2)
- Thermoplasma acidophilum (strain ATCC 25905 / DSM 1728 / JCM 9062 / NBRC 15155 / AMRC-C165): Ta0325 (Q9HLA4)
- Thermosynechococcus vestitus (strain NIES-2133 / IAM M-273 / BP-1): tll1797 (Q8DHZ6)
- Thermotoga maritima (strain ATCC 43589 / DSM 3109 / JCM 10099 / NBRC 100826 / MSB8): TM_0159 (Q9WY06)
- Thermotoga petrophila (strain ATCC BAA-488 / DSM 13995 / JCM 10881 / RKU-1): Tpet_0766 (A5IKR2)
- Thermus thermophilus (strain ATCC 27634 / DSM 579 / HB8): TTHA1654 (Q5SHS6)
- Thermus thermophilus (strain ATCC BAA-163 / DSM 7039 / HB27): TT_C1290 (Q72I42)
- Thioalkalivibrio sulfidiphilus (strain HL-EbGR7): Tgr7_2961 (B8GPB3)
- Treponema denticola (strain ATCC 35405 / DSM 14222 / CIP 103919 / JCM 8153 / KCTC 15104): TDE_2271 (Q73KE7)
- Treponema pallidum (strain DSM 117211 / Nichols): TP_0438 (O83452)
- Treponema pallidum subsp. pallidum (strain SS14): TPASS_0438 (B2S334)
- Tropheryma whipplei (strain TW08/27) (Whipple's bacillus): TW639 (Q83HF7)
- Tropheryma whipplei (strain Twist) (Whipple's bacillus): TWT_621 (Q83FT2)
- Trypanosoma cruzi (strain CL Brener): Tc00.1047053504103.6 (Q4DBX5), Tc00.1047053508307.184 (Q4DRX4)
- Tuber melanosporum (strain Mel28) (Perigord black truffle): GSTUM_00005907001 (D5GCI8)
- Verminephrobacter eiseniae (strain EF01-2): Veis_4156 (A1WQF4)
- Vibrio cholerae serotype O1 (strain ATCC 39315 / El Tor Inaba N16961): VC_0456 (Q9KUQ9)
- Vibrio parahaemolyticus serotype O3:K6 (strain RIMD 2210633): VP2621 (Q87LJ1)
- Vibrio vulnificus (strain CMCP6): VV1_1520 (Q8DCB9)
- Vibrio vulnificus (strain YJ016): VV2879 (Q7MHJ0)
- Vitis vinifera (Grape): VIT_05s0051g00580 (F6HS55)
- Wigglesworthia glossinidia brevipalpis: WIGBR0780 (Q8D3C3)
- Wolinella succinogenes (strain ATCC 29543 / DSM 1740 / CCUG 13145 / JCM 31913 / LMG 7466 / NCTC 11488 / FDC 602W) (Vibrio succinogenes): WS1795 (Q7MR19)
- Xanthomonas campestris pv. campestris (strain 8004): XC_0962 (Q4UY37)
- Xanthomonas campestris pv. campestris (strain ATCC 33913 / DSM 3586 / NCPPB 528 / LMG 568 / P 25): XCC3253 (Q8P5T3)
- Xanthomonas citri pv. citri (strain 306): XAC3399 (Q8PH61)
- Xanthomonas oryzae pv. oryzae (strain KACC10331 / KXO85): XOO1141 (Q5H3S6)
- Xenopus laevis (African clawed frog): itpa (Q2NLA8)
- Xylella fastidiosa (strain 9a5c): XF_1506 (Q9PD73)
- Xylella fastidiosa (strain Temecula1 / ATCC 700964): PD_0723 (Q87DG2)
- Yarrowia lipolytica (strain CLIB 122 / E 150) (Yeast) (Candida lipolytica): HAM1 (Q6CDL9)
- Yersinia pestis: YPO0945 (Q8ZHF4)
- Yersinia pseudotuberculosis serotype I (strain IP32953): YPTB3217 (Q666N1)
- Zea mays (Maize): B6TNW8
- Zymomonas mobilis subsp. mobilis (strain ATCC 31821 / ZM4 / CP4): ZMO0013 (Q5NRL7)
